Data on one enzyme class from the literature (BRENDA)

Dang, T.; Chen, X.; Facchini, P. Acetylation serves as a protective group in noscapine biosynthesis in opium poppy (2015), Nat. Chem. Biol., 11, 104-106 .
Organisms: Papaver somniferum
Natural substrates and products: (13S,14R)-13-O-acetyl-1-hydroxy-N-methylcanadine + [reduced NADPH-hemoprotein reductase] + O2 -> (13S,14R)-13-O-acetyl-1,8-dihydroxy-N-methylcanadine + [oxidized NADPH-hemoprotein reductase] + H2O (the enzyme participates in the biosynthesis of the isoquinoline alkaloid noscapine)
Substrates and products: (13S,14R)-13-O-acetyl-1-hydroxy-N-methylcanadine + [reduced NADPH-hemoprotein reductase] + O2 -> (13S,14R)-13-O-acetyl-1,8-dihydroxy-N-methylcanadine + [oxidized NADPH-hemoprotein reductase] + H2O (the enzyme does not accept (13S,14R)-1,13-dihydroxy-N-methylcanadine); (S)-1-hydroxy-N-methylcanadine + [reduced NADPH-hemoprotein reductase] + O2 -> ?
Cofactors: cytochrome P-450 (heme-thiolate enzyme)
KM: 0.0049 mM for (13S,14R)-13-O-acetyl-1-hydroxy-N-methylcanadine (pH 7.5, 30°C); 0.0106 mM for (S)-1-hydroxy-N-methylcanadine (pH 7.5, 30°C)
Function: metabolism (the enzyme participates in the biosynthesis of the isoquinoline alkaloid noscapine)
Cloning: expression in Saccharomyces cerevisiae

Li, Y.; Smolke, C. Engineering biosynthesis of the anticancer alkaloid noscapine in yeast (2016), Nat. Commun., 7, 12137 .
Organisms: Papaver somniferum
Natural substrates and products: (13S,14R)-13-O-acetyl-1-hydroxy-N-methylcanadine + [reduced NADPH-hemoprotein reductase] + O2 -> (13S,14R)-13-O-acetyl-1,8-dihydroxy-N-methylcanadine + [oxidized NADPH-hemoprotein reductase] + H2O (the enzyme participates in the biosynthesis of the isoquinoline alkaloid noscapine)
Substrates and products: (13S,14R)-13-O-acetyl-1-hydroxy-N-methylcanadine + [reduced NADPH-hemoprotein reductase] + O2 -> (13S,14R)-13-O-acetyl-1,8-dihydroxy-N-methylcanadine + [oxidized NADPH-hemoprotein reductase] + H2O
Cofactors: cytochrome P-450 (heme-thiolate enzyme)
Function: metabolism (the enzyme participates in the biosynthesis of the isoquinoline alkaloid noscapine)
Cloning: expression in Saccharomyces cerevisiae. Reconstitution of the noscapine gene cluster in Saccharomyces cerevisiae to achieve the microbial production of noscapine and related pathway intermediates
Application: drug development (reconstitute of the noscapine gene cluster in Saccharomyces cerevisiae to achieve the microbial production of noscapine and related pathway intermediates)

Li, Y.; Li, S.; Thodey, K.; Trenchard, I.; Cravens, A.; Smolke, C. Complete biosynthesis of noscapine and halogenated alkaloids in yeast (2018), Proc. Natl. Acad. Sci. USA, 115, E3922-E3931 .
Organisms: Papaver somniferum
Natural substrates and products: (13S,14R)-13-O-acetyl-1-hydroxy-N-methylcanadine + [reduced NADPH-hemoprotein reductase] + O2 -> (13S,14R)-13-O-acetyl-1,8-dihydroxy-N-methylcanadine + [oxidized NADPH-hemoprotein reductase] + H2O (the enzyme participates in the biosynthesis of the isoquinoline alkaloid noscapine)
Substrates and products: (13S,14R)-13-O-acetyl-1-hydroxy-N-methylcanadine + [reduced NADPH-hemoprotein reductase] + O2 -> (13S,14R)-13-O-acetyl-1,8-dihydroxy-N-methylcanadine + [oxidized NADPH-hemoprotein reductase] + H2O
Cofactors: cytochrome P-450 (heme-thiolate enzyme)
Function: metabolism (the enzyme participates in the biosynthesis of the isoquinoline alkaloid noscapine)

Enzyme: EC 1.14.14.167: (13S,14R)-13-O-acetyl-1-hydroxy-N-methylcanadine 8-hydroxylase.
MetaCyc pathways: noscapine biosynthesis
Dang 2015, Protein: CYP82X1 (I3V6B7)
Dang 2015, Names used: 1-hydroxy-13-O-acetyl-N-methylcanadine 8-hydroxylase; CYP82X1
Li 2016, Protein: CYP82X1 (I3V6B7)
Li 2016, Names used: CYP82X1
Li 2018, Protein: CYP82X1 (I3V6B7)
Li 2018, Names used: 1-hydroxy-13-O-acetyl-N-methylcanadine 8-hydroxylase; CYP82X1